indole-3-acetate inactivation III

Organisms with evidence: Arabidopsis thaliana
Source: MetaCyc

Steps:
1. (indol-3-yl)acetate + L-aspartate + ATP => H+ + (indol-3-yl)acetyl-L-aspartate + AMP + diphosphate (EC 6.3.-.-; RXN-2946)
   enzyme: indole-3-acetyl-aspartate synthetase [Arabidopsis thaliana], encoded by GH3.17 (At1g28130), GH3.6 (At5g54510), GH3.5 (At4g27260)
   enzyme: indole-3-acetyl-aspatate synthetase [Arabidopsis thaliana], encoded by GH3.4 (At1g59500), GH3.2, GH3.3
   enzyme: indole-3-acetyl-asparate synthetase, gene not recorded (protein indole-3-acetyl amido synthetase)
   enzyme: indole-3-acetyl-aspartate synthetase, gene not recorded (protein indole-3-acetyl-amido synthetase)
2. (indol-3-yl)acetyl-L-aspartate => (2-oxindol-3-yl)acetyl-L-aspartate (RXN-3184)
   no enzyme is linked to this step in the database
3. (2-oxindol-3-yl)acetyl-L-aspartate => (3-hydroxy-2-oxindol-3-yl)acetyl-L-aspartate (RXN-3201)
   no enzyme is linked to this step in the database
4. UDP-α-D-glucose + (3-hydroxy-2-oxindol-3-yl)acetyl-L-aspartate => 3-(O-β-glucosyl)-(2-oxindol-3-yl)acetyl-L-aspartate + UDP + H+ (EC 2.4.1.-; RXN-3202)
   no enzyme is linked to this step in the database

Genes (6): GH3.17, GH3.4, GH3.6, GH3.5, GH3.2, GH3.3

Identifier: PWY-1981
Synonyms: IAA inactivation III; indole-3-acetic acid inactivation III
Pathway class: Indole-3-acetate Inactivation
Expected taxonomic range: Magnoliopsida
Expected taxonomic range: Magnoliopsida
